Selenocysteinyl-tRNA(Sec) biosynthesis in Streptococcus agalactiae serotype Ia (strain ATCC 27591 / A909 / CDC SS700)

Class: Aminoacyl-tRNA biosynthesis

Sub-pathway: L-seryl-tRNA(Sec) from L-serine and tRNA(Sec)
Step 1 of 1: Serine--tRNA ligase, gene serS (SAK_0430), UniProt Q3K326, EC 6.1.1.11
  tRNA(Ser) + L-serine + ATP = L-seryl-tRNA(Ser) + AMP + diphosphate + H(+) [RHEA:12292]
  tRNA(Sec) + L-serine + ATP = L-seryl-tRNA(Sec) + AMP + diphosphate + H(+) [RHEA:42580]
  Location: Cytoplasm
  Evidence for the pathway: by sequence model
